BREAKFIELD_PREDICTED_ATH-MIR834
Arabidopsis thaliana, PlantGSEA

Predicted targets of ath-miR834 according to Breakfield et al., Genome Research 2011.

Predicted targets of ath-miR834 according to Breakfield et al., High-resolution experimental and computational profiling of tissue-specific known and novel miRNAs in Arabidopsis, Genome Research, 2011.

Authors: Liming Lai and Xijin Ge
Collection: miRNA

Genes (12):
DML2 OEP7 SUO FTRA1 MIR834 AT5G44050 CIP4.1 AT5G08230 SFR6 AT5G24510 PHOS34 RUS5
